Ortholog: UDP-4-amino-4,6-dideoxy-L-N-acetyl-beta-L-altrosamine transaminase
KEGG ortholog K15895
Symbol: pseC
EC: 2.6.1.92

[Reactions catalysed]
* UDP-4-amino-4,6-dideoxy-N-acetyl-beta-L-altrosamine + 2-Oxoglutarate <=> UDP-2-acetamido-2,6-dideoxy-beta-L-arabino-hexos-4-ulose + L-Glutamate (R09825)

[Pathways]
* O-Antigen nucleotide sugar biosynthesis (map00541)
* Metabolic pathways (map01100)
* Biosynthesis of nucleotide sugars (map01250)

[Modules]
* CMP-Pse5Ac7Ac biosynthesis, UDP-GlcNAc => CMP-Pse5Ac7Ac (M01007)

[Functional classification]
* Enzymes > 2. Transferases > 2.6  Transferring nitrogenous groups > 2.6.1  Transaminases > 2.6.1.92  UDP-4-amino-4,6-dideoxy-N-acetyl-beta-L-altrosamine transaminase

[Cross-references]
* COG: COG0399

[References]
* Liu F and Tanner ME. PseG of pseudaminic acid biosynthesis: a UDP-sugar hydrolase as a masked glycosyltransferase. J Biol Chem 281:20902-9 (2006) doi:10.1074/jbc.M602972200
* Schoenhofen IC et al. Structural and functional characterization of PseC, an aminotransferase involved in the biosynthesis of pseudaminic acid, an essential flagellar modification in Helicobacter pylori. J Biol Chem 281:8907-16 (2006) doi:10.1074/jbc.M512987200
